A KEGG module

## Reaction steps
1. D-Glucose 1-phosphate => dTDP-glucose. dTTP + D-Glucose 1-phosphate <=> Diphosphate + dTDP-glucose (R02328, EC 2.7.7.24); catalysed by glucose-1-phosphate thymidylyltransferase (rfbA, rmlA, K00973). Genes: E. coli rfbA, rffH.
2. dTDP-glucose => dTDP-4-oxo-6-deoxy-D-glucose. dTDP-glucose <=> dTDP-4-oxo-6-deoxy-D-glucose + H2O (R06513, EC 4.2.1.46); catalysed by dTDP-glucose 4,6-dehydratase (rfbB, rmlB, K01710). Genes: human TGDS; E. coli rfbB, rffG.
3. dTDP-4-oxo-6-deoxy-D-glucose => dTDP-4-dehydro-beta-L-rhamnose. dTDP-4-oxo-6-deoxy-D-glucose <=> dTDP-4-dehydro-beta-L-rhamnose (R06514, EC 5.1.3.13); catalysed by dTDP-4-dehydrorhamnose 3,5-epimerase (rfbC, rmlC, K01790). Genes: E. coli rfbC.
4. dTDP-4-dehydro-beta-L-rhamnose => dTDP-6-deoxy-beta-L-talose. dTDP-6-deoxy-beta-L-talose + NAD+ <=> dTDP-4-dehydro-beta-L-rhamnose + NADH + H+ (R10190, EC 1.1.1.339, 1.1.1.344); catalysed by dTDP-6-deoxy-L-talose 4-dehydrogenase (NAD+) (tll, K19180), dTDP-6-deoxy-L-talose 4-dehydrogenase [NAD(P)+] (tal, K19652). Alternatively: dTDP-6-deoxy-beta-L-talose + NADP+ <=> dTDP-4-dehydro-beta-L-rhamnose + NADPH + H+ (R02776, EC 1.1.1.134, 1.1.1.344); catalysed by dTDP-6-deoxy-L-talose 4-dehydrogenase [NAD(P)+] (tal, K19652).

## Required orthologs, block by block
1. glucose-1-phosphate thymidylyltransferase (rfbA, rmlA, K00973)
2. dTDP-glucose 4,6-dehydratase (rfbB, rmlB, K01710)
3. dTDP-4-dehydrorhamnose 3,5-epimerase (rfbC, rmlC, K01790)
4. dTDP-6-deoxy-L-talose 4-dehydrogenase (NAD+) (tll, K19180) or dTDP-6-deoxy-L-talose 4-dehydrogenase [NAD(P)+] (tal, K19652)

## Logical definition
K00973 K01710 K01790 (K19180,K19652)

## Organisms with the complete set
7 genomes: Bacteria 7
Including Aggregatibacter actinomycetemcomitans D11S-1, Streptomyces xanthophaeus, Streptomyces sirii, Streptomyces huangiella, Kitasatospora camelliae, Kitasatospora purpeofusca

The module described above: dTDP-6-deoxy-L-Tal biosynthesis, Glc-1P => dTDP-6-deoxy-L-Tal
KEGG module M01022
Class: Pathway modules > Glycan metabolism > Nucleotide sugar biosynthesis

## Pathways
Polyketide sugar unit biosynthesis (map00523)
O-Antigen nucleotide sugar biosynthesis (map00541)
Metabolic pathways (map01100)
Biosynthesis of nucleotide sugars (map01250)

## References
Nakano Y et al. Thymidine diphosphate-6-deoxy-L-lyxo-4-hexulose reductase synthesizing dTDP-6-deoxy-L-talose from Actinobacillus actinomycetemcomitans. J Biol Chem 275:6806-12 (2000) doi:10.1074/jbc.275.10.6806
Karki S et al. Cloning and in vitro characterization of dTDP-6-deoxy-L-talose biosynthetic genes from Kitasatospora kifunensis featuring the dTDP-6-deoxy-L-lyxo-4-hexulose reductase that synthesizes dTDP-6-deoxy-L-talose. Carbohydr Res 345:1958-62 (2010) doi:10.1016/j.carres.2010.07.004
